MNXR96225: BenzoylCoA reductase (Ech associated, periplasm) 6 protons

Reaction: 6 PMF (MNXM01) [side 1] + benzoyl-CoA (MNXM1363941) [side 2] + Ferredoxin (reduced form 4:2) (MNXM145542) [side 2] = 6 PMF (MNXM01) [side 2] + Ferredoxin (oxidized form 4:2) (MNXM145541) [side 2] + cyclohexa-1,5-diene-1-carbonyl-CoA (MNXM1657) [side 2]
Not balanced or not checked. Transport between compartments.
Compounds:
- PMF (MNXM01; mnx:PMF), H, charge 1, SMILES [H+]
- benzoyl-CoA (MNXM1363941; chebi:57369), C28H36N7O17P3S, charge -4, SMILES CC(C)(COP(=O)([O-])OP(=O)([O-])OC[C@H]1O[C@@H](N2C=NC3=C2N=CN=C3N)[C@H](O)[C@@H]1OP(=O)([O-])[O-])[C@@H](O)C(=O)NCCC(=O)NCCSC(=O)C1=CC=CC=C1
- Ferredoxin (reduced form 4:2) (MNXM145542; biggM:fdxr_42)
- Ferredoxin (oxidized form 4:2) (MNXM145541; biggM:fdxo_42)
- cyclohexa-1,5-diene-1-carbonyl-CoA (MNXM1657; chebi:57374), C28H38N7O17P3S, charge -4, SMILES CC(C)(COP(=O)([O-])OP(=O)([O-])OC[C@H]1O[C@@H](N2C=NC3=C2N=CN=C3N)[C@H](O)[C@@H]1OP(=O)([O-])[O-])[C@@H](O)C(=O)NCCC(=O)NCCSC(=O)C1=CCCC=C1

The same reaction in each source database:
- BiGG BCR6pp (BenzoylCoA reductase (Ech associated, periplasm) 6 protons): 4 H+ [cytosol] + Cyclohexa-1,5-dienecarbonyl-CoA [cytosol] + Ferredoxin (oxidized form 4:2) [cytosol] = 6 H+ [periplasm] + Benzoyl-CoA [cytosol] + Ferredoxin (reduced form 4:2) [cytosol]
